Melanosome
Organism: Homo sapiens
Source: UniProt location, location

Members (83):
AHCY, ANKRD27, ANXA11, ANXA2, ANXA2P2, ANXA6, ATP1A1, ATP1B3, ATP6V0A1, ATP6V1B2, ATP6V1G2, BACE2, BSG, CALU, CAPG, CCT4, CD63, CLTC, CNP, CTSB, CTSD, DCT, DNAJC5, ERP29, FASN, FLOT1, GANAB, GGH, GNA13, HSP90AA1, HSP90AB1, HSP90B1, HSPA5, HSPA8, ITGB1, MLANA, MMP14, MYH11, NAP1L1, NCSTN, P4HB, PDCD6IP, PDIA3, PDIA4, PDIA6, PMEL, PRDX1, RAB17, RAB1A, RAB27A
RAB2A, RAB32, RAB35, RAB38, RAB5A, RAB5B, RAB5C, RAB9A, RAC1, RAN, RPN1, SDCBP, SEC22B, SERPINF1, SGSM2, SLC1A4, SLC1A5, SLC24A5, SLC2A1, SLC3A2, SND1, STOM, SYNGR1, SYPL1, TFRC, TMED10, TMEM33, TPP1, TRPV2, TYR, YWHAB, YWHAE, YWHAZ